glycocholate metabolism (bacteria) in an organism that the file does not name
Subsystem of OptFlux repository model iCyj826, a genome-scale metabolic model of an organism that the file does not name. It holds 1 reaction and 1 gene.
The model file names no subsystems; reactions are grouped by the subsystem or pathway that their identifiers have in BiGG, VMH, KEGG or MetaCyc, so a group may be only a fragment of its pathway.

1. 3alpha,7alpha,12alpha-Trihydroxy-5beta-cholanate:NAD+ (rxn02012), EC 1.1.1.159
   NAD + Cholate ⇌ NADH + H+ + 3alpha,12alpha-Dihydroxy-7-oxo-5beta-cholanate  (cytosol)
   Genes: Cyan7822_5662